Curated chemical-gene interactions, Comparative Toxicogenomics Database
Organism: Rattus norvegicus

Interactions in context:
- the compound inhibits the reaction [[kallidin, des-Arg(10)- binds to and results in increased activity of BDKRB1 protein] which results in increased abundance of Calcium] (PMID 22554775)
- the compound affects the reaction [[KNG1 protein alternative form binds to and results in increased activity of BDKRB2 protein] which results in increased abundance of Inositol Phosphates] (PMID 17347322)

Compound: bradykinin, Lys-Leu(8)-desArg(9)- (MeSH C082229)
